Suffering, Physical
Organism: Homo sapiens
Source: DisGeNet, disease

Members (49):
- ADM, AKT1, ALB, AQP1, AVP, BDKRB1, BDKRB2, CACNA2D1, CNR1, COMT, CRH, CSF2, CSF3, DISC1, DRD2, EDN1, GCH1, GRIN1, HCRT, HGF, HOXD1, HRH1, HTR1A, HTR3B, HTR7, IFNA2, IL1RN, IL2, KNG1, NPPA, NPPB, NPR1, NRG1, NTSR1, OPRK1, OXT, PDYN, PENK, PLCB1, PNOC, POMC, PROKR1, SLC9A1, TAC1, TNF, TRH, TRPA1, TRPV1, VIP